Comparative Physiological and Transcriptome Analysis Reveal the Molecular Mechanism of Melatonin in Regulating Salt Tolerance in Alfalfa (Medicago sativa L.)
Comparative Physiological and Transcriptome Analysis Reveal the Molecular Mechanism of Melatonin in Regulating Salt Tolerance in Alfalfa (Medicago sativa L.). Shuxia Li, et al. Front Plant Sci. 2022;13:919177. PMC9326453, F6

Expression profiles of the key genes involved in (A) Ca2+ signal pathway and (B) starch and sugar metabolism in response to MT and salt treatment.
